EC 1.17.3.2: xanthine oxidase (BRENDA) (part 5 of 8)
Reaction: xanthine + H2O + O2 = Urate + H2O2

Kudo, M.; Moteki, T.; Sasaki, T.; Konno, Y.; Ujiie, S.; Onose, A.; Mizugaki, M.; Ishikawa, M.; Hiratsuka, M. Functional characterization of human xanthine oxidase allelic variants (2008), Pharmacogenet. Genomics, 18, 243-251.
Organisms: Homo sapiens
Protein: gene XO
Natural substrates and products: the enzyme catalyzes the oxidation of endogenous and exogenous purines and pyrimidines
Substrates and products: single nucleotide polymorphisms alter the substrate specificity of the enzyme, overview; xanthine + H2O + O2 -> urate + H2O2
KM: detailed kinetics of wild-type in comparison to mutant enzymes, overview; 0.0017 mM for xanthine (pH 8.1, 37°C, average value, wild-type enzyme)
Specific activity: activities of wild-type in comparison to mutant enzymes, overview
Variants: C1318Y (naturally occuring single nucleotide polymorphism, the mutant variant shows reduced activity compared to the wild-type enzyme); D1109T (naturally occuring nonsynonymous single nucleotide polymorphism); G172R (naturally occuring nonsynonymous single nucleotide polymorphism); H1221R (naturally occuring nonsynonymous single nucleotide polymorphism, the mutant variant shows about twofold increased activity compared to the wild-type enzyme); I703V (naturally occuring single nucleotide polymorphism, the mutant variant shows abput twofold increased activity compared to the wild-type enzyme); enzyme mutantions can lead to xanthinuria; N909K (naturally occuring single nucleotide polymorphism, the mutant variant shows reduced activity compared to the wild-type enzyme); P1150R (naturally occuring single nucleotide polymorphism, the mutant variant shows reduced activity compared to the wild-type enzyme); P555S (naturally occuring single nucleotide polymorphism, the mutant variant shows reduced activity compared to the wild-type enzyme); R149C (naturally occuring single nucleotide polymorphism, inactive mutant); R607Q (naturally occuring single nucleotide polymorphism, the mutant variant shows reduced activity compared to the wild-type enzyme); T109K (naturally occuring single nucleotide polymorphism, inactive mutant); T623I (naturally occuring single nucleotide polymorphism, the mutant variant shows reduced activity compared to the wild-type enzyme)
pH optimum: 8.1 (assay at)
Temperature optimum: 37 °C (assay at)
Cloning: gene XO, DNA and amino acid sequence determination and analysis of wild-type and mutant enzymes, genotyping, expression in COS-7 cells

Yan, H.; Ma, Y.; Liu, M.; Zhou, L. The dual actions of Paederia scandens extract as a hypouricemic agent: xanthine oxidase inhibitory activity and uricosuric effect (2008), Planta Med., 74, 1345-1350.
Organisms: Rattus norvegicus
Protein: male sprague-dawley rats
Natural substrates and products: xanthine + H2O + O2 -> urate + H2O2
Activators (+): potassium oxonate (slight activation in vivo)
Inhibitors (-): allopurinol (40% inhibition at 0.0285 g per kg body weight); asperuloside (from Paederia scandens extract); alcoholic extract of air-dried aerial parts of the plant Paederia scandens has inhibitory activity on the enzyme and in vivo antihypouricemic activity in hyperuricemic rats pretreated with potassium oxonate, overview, no inhibition by benzbromarone and potassium oxonate; paederoside (from Paederia scandens extract); scandoside (from Paederia scandens extract)
Specific activity: 0.003 µmol/min/mg (crude, cell-free liver enzyme extract)
Source tissue: liver
pH optimum: 7.5 (assay at)
Temperature optimum: 37 °C (assay at)

Soucy, K.G.; Lim, H.K.; Benjo, A.; Santhanam, L.; Ryoo, S.; Shoukas, A.A.; Vazquez, M.E.; Berkowitz, D.E. Single exposure gamma-irradiation amplifies xanthine oxidase activity and induces endothelial dysfunction in rat aorta (2007), Radiat. Environ. Biophys., 46, 179-186.
Organisms: Rattus norvegicus
Protein: male sprague-dawley rats
Natural substrates and products: xanthine + H2O + O2 -> urate + H2O2 (production of superoxide radicals can be induced by gama-irradiation and contributes to oxidative stress and endothelial nitroredox imbalance with resultant endothelial dysfunction and altered vascular mechanics, mechanism and regulation, overview)
Substrates and products: xanthine + H2O + O2 -> urate + H2O2 (production of superoxide radicals)
Activators (+): gama-irradiation induces enzyme expression
Source tissue: aorta; endothelial cell

Mittal, A.; Phillips, A.R.; Loveday, B.; Windsor, J.A. The potential role for xanthine oxidase inhibition in major intra-abdominal surgery (2008), World J. Surg., 32, 288-295.
Organisms: Felis silvestris, Homo sapiens, Mus musculus, Rattus norvegicus
Protein: f. catus [Felis silvestris]
Natural substrates and products: xanthine oxidase inhibition in small intestine ischemia-reperfusion injury leads to prevention of intestine necrosis [Mus musculus]; xanthine oxidase inhibition in small intestine ischemia-reperfusion injury leads to reduction in neutrophil infiltration [Felis silvestris]; xanthine oxidase inhibition in small intestine ischemia-reperfusion injury leads to reduction in villar necrosis, reduced intestinal MPO levels, reduced circulating neutrophil priming and reduction in pulmonary damage, prevention of permeability changes in intestinal mucosa, reduction in length of necrotic small bowel by 60%, reduction in intestinal apoptosis and tissue MDA levels; reduction in plasma MDA levels and improvement in renal function, and improved small intestine anastomotic healing and animal survival, overview [Rattus norvegicus]; xanthine + H2O + O2 -> urate + H2O2 (the enzyme plays a role in the development of distant organ dysfunction after abdominal surgery, overview) [Mus musculus, Homo sapiens, Rattus norvegicus, Felis silvestris]
Substrates and products: xanthine + H2O + O2 -> urate + H2O2 (production of superoxide radicals) [Mus musculus, Homo sapiens, Rattus norvegicus, Felis silvestris]
Inhibitors (-): allopurinol [Felis silvestris, Homo sapiens, Mus musculus, Rattus norvegicus]; apigenin [Homo sapiens, Rattus norvegicus]; epicatechin [Homo sapiens, Rattus norvegicus]; green tea extract [Homo sapiens, Rattus norvegicus]; luteolin [Homo sapiens, Rattus norvegicus]; quercetin [Homo sapiens, Rattus norvegicus]; Tungsten [Rattus norvegicus]
Source tissue: small intestine [Mus musculus, Homo sapiens, Rattus norvegicus, Felis silvestris]

Mukoyoshi, M.; Nishimura, S.; Hoshide, S.; Umeda, S.; Kanou, M.; Taniguchi, K.; Muroga, H. In vitro drug-drug interaction studies with febuxostat, a novel non-purine selective inhibitor of xanthine oxidase: plasma protein binding, identification of metabolic enzymes and cytochrome P450 inhibition (2008), Xenobiotica, 38, 496-510.
Organisms: Homo sapiens
Natural substrates and products: xanthine + H2O + O2 -> urate + H2O2
Inhibitors (-): febuxostat (i.e. 2-[3-cyano-4-(2-methylpropoxy)phenyl]-4-methylthiazole-5-carboxylic acid, a non-purine selective inhibitor of xanthine oxidase, an anti-hyperuricaemia drug with low drug-drug interaction potential in clinical use, in vitro drug-drug interaction studies, using ibuprofen, verapamil, nitrendipine, captopril, bezafibrate, warfarin, and digoxin. Febuxostat does not influence the plasma protein binding, and the presence of ibuprofen or warfarin does not change the plasma protein binding of febuxostat of ibuprofen or warfarin, overview)

Hadizadeh, M.; Keyhani, E.; Keyhani, J.; Khodadadi, C. Functional and structural alterations induced by copper in xanthine oxidase (2009), Acta Biochim. Biophys. Sin., 41, 603-617.
Organisms: Bos taurus
Natural substrates and products: xanthine + O2 + H2O -> urate + H2O2
Metals and ions: Cu2+ (Cu2+ either stimulates or inhibits xanthine oxidase activity, depending on metal concentration (inhibition above 0.7 mM) and pre-incubation length, the latter also determining the inhibition type. Cu2+-enzyme complex formation is characterized by modifications in xanthine oxidase electronic absorption bands, intrinsic fluorescence, and alpha-helical and beta-sheet content. Apparent dissociation constant values imply high- and low-affinity Cu2+ binding sites in the vicinity of the enzyme's reactive centers, Cu2+ binding to high-affinity sites causes alterations around xanthine oxidase molybdenum and flavin adenine dinucleotide centers, changes in secondary structure, and moderate activity inhibition, binding to low affinity sites causes alterations around all xanthine oxidase reactive centers including FeS, changes in tertiary structure as reflected by alterations in spectral properties, and drastic activity inhibition. Stimulation is attributed to transient stabilization of xanthine oxidase optimal conformation. Potential role of copper in the regulation of xanthine oxidase activity, binding kinetics, detailed overview)
KM: steady-state kinetics study of enzyme activity in the presence of Cu2+ and with different pre-incubation times, KM values of 0.0096-0.020 mM, overview
Function: metabolism (xanthine oxidase, a key enzyme in purine metabolism, produces reactive oxygen species causing vascular injuries and chronic heart failure)
Localisation: extracellular (secretion to milk)
Source tissue: commercial preparation; milk
pH optimum: 7.5 (assay at)

Rashidi, M.R.; Soruraddin, M.H.; Taherzadeh, F.; Jouyban, A. Catalytic activity and stability of xanthine oxidase in aqueous-organic mixtures (2009), Biochemistry (Moscow), 74, 97-101.
Organisms: Bos taurus
Natural substrates and products: xanthine + O2 + H2O -> urate + H2O2
Metals and ions: Molybdenum (a molybdenum-containing enzyme)
Activators (+): acetonitrile; dimethylformamide (highly stimulating); dioxane; ethanol; methanol (slightly stimulating); the enzyme activity is stimulated by organic solvents, but the effect is reduced with increasing temperature, from 27°C to 37°C, the inhibitory effects of all organic solvents on the enzyme activity are increased at higher temperature; Propanol (slightly stimulating); tetrahydrofuran
Function: metabolism (the enzyme plays an important role in the metabolism of many xenobiotics and drugs, such as purines and pyrimidines, mercaptopurine and azathioprine, thiazides, pyrazinamide, and acyclovir); the enzyme also serves as an important biological source of reactive oxygen species that are involved in many pathological processes, such as inflammation, atherosclerosis, cancer, and aging
Localisation: extracellular (secreted to milk)
Source tissue: commercial preparation; milk
pH optimum: 7 (assay at)
pH range: 6-9
Temperature optimum: 37 °C (assay at)
Temperature range: 27-50 °C
Organic solvents: the enzyme activity is stimulated by organic solvents, but the effect is reduced with increasing temperature, from 27°C to 37°C, the inhibitory effects of all organic solvents on the enzyme activity are increased at higher temperature, dependent on pH, overview

Carro, M.D.; Falkenstein, E.; Radke, W.J.; Klandorf, H. Effects of allopurinol on uric acid concentrations, xanthine oxidoreductase activity and oxidative stress in broiler chickens (2009), Comp. Biochem. Physiol. C, 151, 12-17.
Organisms: Gallus gallus
Protein: domesticus, male chicken
Natural substrates and products: xanthine + O2 + H2O -> urate + H2O2
Activators (+): allopurinol (inhibits xanthine and hypoxanthine oxidation in vivo in intestine and pancreas, but enhances the activity in liver, tissue-dependent effects, overview)
Inhibitors (-): allopurinol (inhibits xanthine and hypoxanthine oxidation in vivo in intestine and pancreas, but enhances the activity in liver, tissue-dependent effects, overview)
Specific activity: tissue-dependent enzyme activity, overview; 17.5 µmol/min/mg (pancreas enzyme with allopurinol at 50 mg/kg body weight); 17.8 µmol/min/mg (pancreas enzyme); 25.2 µmol/min/mg (intestine enzyme with allopurinol at 50 mg/kg body weight); 26.6 µmol/min/mg (intestine enzyme); 29.5 µmol/min/mg (kidney enzyme with allopurinol at 50 mg/kg body weight); 49.9 µmol/min/mg (kidney enzyme)
Source tissue: intestine; kidney; liver; pancreas
pH optimum: 7.8 (assay at)
Temperature optimum: 41 °C (assay at)
Names used: xanthine oxidoreductase; XOR

Nishino, T.; Okamoto, K.; Eger, B.T.; Pai, E.F.; Nishino, T. Mammalian xanthine oxidoreductase - mechanism of transition from xanthine dehydrogenase to xanthine oxidase (2008), FEBS J., 275, 3278-3289.
Organisms: Bos taurus, Rattus norvegicus
Protein: male Wistar rats [Rattus norvegicus]
Natural substrates and products: xanthine + O2 + H2O -> urate + H2O2 [Rattus norvegicus, Bos taurus]
Substrates and products: FYX-051 + O2 + H2O -> ? (the structure of bovine XOR exposed to the slow-reacting substrate FYX-051 shows a covalent intermediate of the hydroxylation reaction, in which the hydroxyl oxygen bridged the molybdenumatom and the acceptor carbon atom of the aromatic ring of the substrate) [Bos taurus]; the oxidation of xanthine takes place at the molybdenum center, and the electrons thus introduced are rapidly transferred to FAD via the Fe-SI and Fe-SII centers. Glu1261, located near the Mo-OH in the salicylate bound-form of XOR, initiates catalysis by deprotonating the Mo-OH group [Bos taurus]; the oxidation of xanthine takes place at the molybdenum cofactor, and the electrons thus introduced are rapidly transferred to FAD via the Fe-SI and Fe-SII centers. Glu1261, located near the Mo-OH in the salicylate bound-form of XOR, initiates catalysis by deprotonating the Mo-OH group [Rattus norvegicus]; xanthine + O2 + H2O -> urate + H2O2 (binding modes of the substrate xanthine and mechanism of its hydroxylation, overview) [Rattus norvegicus, Bos taurus]
Cofactors: FAD (the FAD cofactor is open to solvent in XO, but much less accessible in XDH, binding site structure, overview) [Rattus norvegicus, Bos taurus]; molybdenum cofactor (structure-function analysis, mechanism, overview) [Rattus norvegicus, Bos taurus]
Function: physiological function (xanthine oxidoreductase catalyzes the oxidation of hypoxanthine to xanthine or xanthine to uric acid in the metabolic pathway of purine degradation) [Rattus norvegicus, Bos taurus]
Localisation: cytosol [Rattus norvegicus]; extracellular (secreted to milk) [Bos taurus]
Source tissue: liver [Rattus norvegicus]; milk [Bos taurus]
Variants: W335A/F336L (xanthine oxidase locked mutant) [Rattus norvegicus]
Subunits: structural comparison of xanthine dehydrogenase, EC 1.17.1.4, and xanthine oxidase, overview [Rattus norvegicus]
Crystal structure: W335A/F336L double mutant enzyme crystal structure analysis [Rattus norvegicus]
Purification: from liver [Rattus norvegicus]
Names used: xanthine oxidoreductase [Rattus norvegicus, Bos taurus]; XOR [Rattus norvegicus, Bos taurus]

Sousa, C.; Pereira, D.M.; Valentao, P.; Ferreres, F.; Pereira, J.A.; Seabra, R.M.; Andrade, P.B. Pieris brassicae inhibits xanthine oxidase (2009), J. Agric. Food Chem., 57, 2288-2294.
Organisms: Bos taurus
Inhibitors (-): enzyme inhibition by aqueous extract from Pieris brassicae larvae reared on Brassica oleracea L. var. costata, phenolic profiles of plant and insect larvae, overview. The extract shows an effective concentration-dependent protective activity against superoxide and hydroxyl radicals, kinetics, overview
Localisation: extracellular (secreted enzyme)
Source tissue: commercial preparation; milk
Temperature optimum: 22 °C (assay at room temperature)

Kelley, E.E.; Batthyany, C.I.; Hundley, N.J.; Woodcock, S.R.; Bonacci, G.; Del Rio, J.M.; Schopfer, F.J.; Lancaster, J.R.; Freeman, B.A.; Tarpey, M.M. Nitro-oleic acid, a novel and irreversible inhibitor of xanthine oxidoreductase (2008), J. Biol. Chem., 283, 36176-36184.
Organisms: Bos taurus
Natural substrates and products: during inflammatory conditions, reversible oxidation of critical cysteine residues or limited proteolysis converts xanthine dehydrogenase, XDH, EC 1.17.1.4, to xanthine oxidase, XO, which reduces O2 to superoxide and H2O2. Conversion to XO, however, is not requisite for reactive oxygen species production, as XDH displays partial oxidase activity. Xanthine oxidoreductase generates proinflammatory oxidants and secondary nitrating species, with inhibition of XOR proving beneficial in a variety of disorders; xanthine + O2 + H2O -> urate + H2O2
Substrates and products: xanthine + 2,6-dichlorophenolindophenol + H2O -> urate + reduced 2,6-dichlorophenolindophenol
Cofactors: FAD (XOR is a molybdoflavin protein, is not affected by inhibitor nitro-oleic acid); molybdenum cofactor (XOR is a molybdoflavin protein); NAD+
Metals and ions: Molybdenum (XOR is a molybdoflavin protein)
Inhibitors (-): (E)-9-nitro-octadec-9-en-1-ol (slight inhibition); (E)-9-nitro-octadec-9-enoic acid (strong inhibition); 10-nitro-octadec-9,12-dienoic acid; 10-nitro-octadec-9-enoic acid; 12-nitro-octadec-9,12-dienoic acid; 13-nitro-octadec-9,12-dienoic acid; 9-nitro-octadec-9,12-dienoic acid; 9-nitro-octadec-9-enoic acid (strong inhibition); no inhibition by (9Z,11E)-13-(hydroxyimino)octadeca-9,11-dienoic acid, (9Z,11E)-13-oxooctadec-9,11-dienoic acid, (E)-12-nitrooctadec-12-enoic acid, (Z)-9-nitrooctadec-9-enoic acid, 9-nitrooctadecanoic acid, (E)-9-nitrooctadec-9-enamide, (E)-10-nitrooctadec-9-enamide, (E)-9-nitro-N'-biotinyl-octadec-9-enehydrazide, and (E)-10-nitro-N'-biotinyl-octadec-9-enehydrazide. Irreversible inhibition, e.g. by thiol reagents, including glutathione, 2-mercaptoethanol, and dithiothreitol, inhibits XOR activity in a concentration-dependent manner. Inhibition is specific to site of fatty acid nitration and conformation in vivo. Structure-function study, inhibition of electron transfer reactions at the molybdenum cofactor, overview; oxypurinol (the suicide inhibitor allopurinol is oxidized to oxypurinol by XOR at the molybdenum cofactor, where oxypurinol then noncompetitively inhibits enzyme activity. Complete inhibition of free enzyme at 0.1 mM, 50% inhibition of heparin resin-bound enzyme)
Localisation: extracellular (the enzyme is secreted to milk)
Source tissue: milk
Post-translational modification: flavoprotein
Variants: immobilization of the enzyme to heparin sepharose
pH optimum: 7.4 (assay at)
Temperature optimum: 25 °C (assay at)
Purification: native enzyme from fresh bovine cream
Names used: xanthine oxidoreductase; XOR

Iswantini, D.; Darusman, L.; Hidayat, R. Indonesian Sidaguri (Sida rhombifolia L.) as antigout and inhibition kinetics of flavonoids crude extract on the activity of xanthine oxidase (2009), J. Biol. Sci., 9, 504-508.
Organisms: Homo sapiens
Natural substrates and products: xanthine + O2 + H2O -> urate + H2O2
Inhibitors (-): enzyme inhibition by flavonoids in stem and leaf extract of Sida rhombifolia or Sidaguri, a traditional Indonesian medicinal plant. Extract fraction analysis and inhibition kinetics, overview
pH optimum: 7.5
Temperature optimum: 20 °C
Names used: xanthine: oxygen oxidoreductase

Haidari, F.; Ali Keshavarz, S.; Reza Rashidi, M.; Mohammad Shahi, M. Orange juice and hesperetin supplementation to hyperuricemic rats alter oxidative stress markers and xanthine oxidoreductase activity (2009), J. Clin. Biochem. Nutr., 45, 285-291.
Organisms: Rattus norvegicus
Protein: male Wistar rats
Natural substrates and products: enzyme inhibition by orange juice and hesperetin participates in preventing oxidative stress by enhancing total antioxidant capacity and decreasing lipid peroxidation, overview; xanthine + O2 + H2O -> urate + H2O2
Cofactors: molybdenum cofactor (molybdenum-containing enzyme)
Metals and ions: Mo (XOR is a molybdenum-containing enzyme)
Inhibitors (-): allopurinol (shows strong enzyme inhibition and hypouricemic effect); hesperetin (i.e. 3',5,7-trihydroxy-4'-methoxyflavanone, major flavanone component of orange juice, inhibits hepatic XOR activity and decreases serum uric acid levels, exhibits antioxidative and antihyperuricemic properties); orange juice (inhibits hepatic XOR activity and decreases serum uric acid levels and exhibits antioxidative and antihyperuricemic properties)
Localisation: cytosol
Source tissue: liver
Names used: XOR

Murata, K.; Nakao, K.; Hirata, N.; Namba, K.; Nomi, T.; Kitamura, Y.; Moriyama, K.; Shintani, T.; Iinuma, M.; Matsuda, H. Hydroxychavicol: a potent xanthine oxidase inhibitor obtained from the leaves of betel, Piper betle (2009), J. Nat. Med., 63, 355-359.
Organisms: Bos taurus
Natural substrates and products: xanthine + O2 + H2O -> urate + H2O2
Inhibitors (-): allopurinol; hydroxychavicol (i.e. 4-allyl-1,3-hydroxybenzene, a potent xanthine oxidase inhibitor obtained from the leaves of betel, Piper betle. Structure-activity relationships, the dihydroxyl group is required for the xanthine oxidase inhibitory activity, overview); eugenol, methyleugenol, and dihydromethyleugenol are poor inhibitors
IC50: 0.0167 mM for hydroxychavicol; 0.0307 mM for allopurinol
Function: metabolism (xanthine oxidase is a key enzyme in the purine metabolic pathway, catalysing the oxidation of hypoxanthine to uric acid)
Source tissue: commercial preparation

Pauff, J.M.; Hille, R. Inhibition studies of bovine xanthine oxidase by luteolin, silibinin, quercetin, and curcumin (2009), J. Nat. Prod., 72, 725-731.
Organisms: Bos taurus
Reaction and mechanism: xanthine + H2O + O2 = urate + H2O2 (catalytic mechanism of xanthine oxidoreductase, overview)
Natural substrates and products: xanthine + O2 + H2O -> urate + H2O2 (xanthine oxidoreductase exists in two forms. The protein normally exists as xanthine dehydrogenase, XDH, EC 1.17.1.4, and utilizes NAD+ as its final electron acceptor in catalysis. Under certain conditions, most notably schemia and/or hypoxia, XDH can be converted to an oxidase form, XO, which can no longer reduce NAD+ and instead utilizes O2 exclusively as the terminal electron acceptor in the course of turnover. This conversion may occur either by oxidation of sulfhydryl groups and/or by limited proteolysis)
Substrates and products: xanthine + cytochrome c + H2O -> urate + reduced cytochrome c; xanthine + O2 + H2O -> urate + H2O2 (conversion of xanthine to uric acid at the molybdenum-containing active site)
Metals and ions: Molybdenum (a molybdenum-containing enzyme)
Inhibitors (-): allopurinol (a time-dependent inhibitor); luteolin (competitive inhibition); no inhibition by curcumin in vitro; quercetin (competitive inhibition); silibinin (a mixed-type, not-time-dependent inhibitor)
Ki: 0.0012 mM for quercetin (pH 7.4, 25°C); 0.0019 mM for luteolin (pH 7.4, 25°C)
KM: in vitro steady-state kinetic studies, kinetics with cofactor cytochrome C, overview
Localisation: extracellular (secreted to milk)
Source tissue: milk
Molecular weight: 290000 Da
pH optimum: 7.4 (assay at)
Temperature optimum: 25 °C (assay at)
Names used: XOR

Naoghare, P.K.; Kwon, H.T.; Song, J.M. On-chip assay for determining the inhibitory effects and modes of action of drugs against xanthine oxidase (2010), J. Pharm. Biomed. Anal., 51, 1-6.
Organisms: Homo sapiens
Natural substrates and products: xanthine + O2 + H2O -> urate + H2O2
Inhibitors (-): Aminoglutethimide; cyclosporin A; dithranol; development of a photodiode array chip-based xanthine assay for high-throughput screening of xanthiine oxidase inhibitors using a PDA microchip system, mechanism of drug action, enzyme-inhibitor interaction analysis, overview; naringenin
Function: physiological function (xanthine oxidase is a key enzyme that can catalyze the conversion of xanthine to uric acid, causing various diseases in humans)
pH optimum: 7 (assay at)

Tan, W.J.; Xu, J.C.; Li, L.; Chen, K.L. Bioactive compounds of inhibiting xanthine oxidase from Selaginella labordei (2009), Nat. Prod. Res., 23, 393-398.
Organisms: Selaginella labordei
Inhibitors (-): (2S)-2-(3,4-dihydroxyphenyl)-5,7-dihydroxy-2,3-dihydro-4H-chromen-4-one (a flavone compound from Selaginellaceae with antiviral activity); 4'-methylether robustaflavone (a flavone compound from Selaginellaceae with antiviral activity); amentoflavone (a flavone compound from Selaginellaceae with antiviral activity); robustaflavone (a flavone compound from Selaginellaceae with antiviral activity)
Names used: XOD

Boumerfeg, S.; Baghiani, A.; Messaoudi, D.; Khennouf, S.; Arrar, L. Antioxidant properties and xanthine oxidase inhibitory effects of Tamus communis L. root extracts (2009), Phytother. Res., 23, 283-288.
Organisms: Bos taurus, Homo sapiens, Ovis aries
Inhibitors (-): inhibitory effects of Tamus communis root extracts, traditionally used in folk medicine in Algeria and containing polyphenols and flavonoids, on the enzyme, extracts with methanol, chloroform, or ethyl acetate and distilled water as solvents, overview [Bos taurus, Homo sapiens, Ovis aries]
IC50: IC50 values for Tamnus communis root extract on cytochrome C reduction by the enzyme, overview [Homo sapiens, Bos taurus, Ovis aries]
Localisation: extracellular (secreted to milk) [Homo sapiens, Bos taurus, Ovis aries]
Source tissue: milk [Homo sapiens, Bos taurus, Ovis aries]
pH optimum: 7.4 (assay at) [Homo sapiens, Bos taurus, Ovis aries]
Temperature optimum: 22 °C (assay at room temperature) [Homo sapiens, Bos taurus, Ovis aries]
Purification: native enzyme from milk by ammonium sulfate fractionation, followed by affinity chromatography on heparin-agarose [Homo sapiens, Bos taurus, Ovis aries]

Zarepour, M.; Kaspari, K.; Stagge, S.; Rethmeier, R.; Mendel, R.R.; Bittner, F. Xanthine dehydrogenase AtXDH1 from Arabidopsis thaliana is a potent producer of superoxide anions via its NADH oxidase activity (2009), Plant Mol. Biol., 72, 301-310.
Organisms: Arabidopsis thaliana
Natural substrates and products: XDH, EC 1.17.1.4, can be converted into xanthine oxidase, XO, either reversibly by oxidation of the sulfhydryl groups of two conserved cysteine residues. Under physiological conditions the XDH form appears to dominate with 80% over the XO form with 20%; XDH, EC 1.17.1.4, can be converted into xanthine oxidoreductase, XO, either reversibly by oxidation of the sulfhydryl groups of two conserved cysteine residues. Under physiological conditions the XDH form appears to dominate with 80% over the XO form with 20%; xanthine + O2 + H2O -> urate + H2O2
Substrates and products: AtXDH1 is capable of oxidizing NADH with concomitant formation of NAD+ and superoxide, the specific activity of recombinant AtXDH1 with NADH as substrate is about 15times higher than the activity with xanthine accompanied by a doubling in superoxide production and is dependent on sulfurated molybdenum cofactor, overview. FAD is crucial for NADH-based superoxide formation of AtXDH1, whereas the molybdenum cofactor has only little or no influence on the activity, residues E831, R909, E1297, W364, and Y421 are involved; AtXDH1 is capable of oxidizing NADH with concomitant formation of NAD+ and superoxide, the specific activity of recombinant AtXDH1 with NADH as substrate is about 15times higher than the activity with xanthine accompanied by a doubling in superoxide production, overview. FAD is crucial for NADH-based superoxide formation of AtXDH1, whereas the molybdenum cofactor has only little or no influence on the activity, residues E831, R909, E1297, W364, and Y421 are involved
Cofactors: FAD (a molybdenum-iron-flavoenzyme); molybdenum cofactor (C-terminal); negligible reactivity toward NAD+; [2Fe-2S] cluster (two N-terminal non-identical iron-sulfur clusters of the [2Fe-2S]-type)
Metals and ions: Fe (a molybdenum-iron-flavoenzyme); Mo (a molybdenum-iron-flavoenzyme)
Activators (+): sulfide/dithionite (treatment increases the specific activity of AtXDH1)
Inhibitors (-): allopurinol; NAD+ and diphenylene iodonium inhibit NADH-dependent superoxide formation of AtXDH1; NAD+ inhibits NADH-dependent superoxide formation of AtXDH1
Specific activity: 0.044 µmol/min/mg (purified recombinant enzyme, substrate xanthine, pH 8.0); 0.702 µmol/min/mg (purified recombinant enzyme, substrate NADH, pH 6.6); 1.712 µmol/min/mg (purified recombinant enzyme, in presence of sulfide/dithionite)
Function: physiological function (xanthine oxidoreductase is a ubiquitous molybdenum-iron-flavo enzyme with a central role in purine catabolism where it catalyzes the oxidation of hypoxanthine to xanthine and of xanthine to uric acid)
Post-translational modification: flavoprotein
Subunits: homodimer (composed of two identical subunits of about 145 kDa, each being subdivided into three domains: a N-terminal iron-sulfur-binding domain of 20 kDa, a 40 kDa domain harboring a FAD-binding site, and a C-terminal molybdenum cofactor-binding domain of 85 kDa)
pH optimum: 6.6 (substrate NADH); 8 (substrate xanthine)
pH range: 6.6-8
Temperature optimum: 25 °C (assay at)
Cloning: expression of His-tagged XDH1 in Pichia pastoris
Purification: recombinant His-tagged XDH1 from Pichia pastoris by nickel affinity and anion exchange chromatography
Names used: xanthine oxidoreductase; XOR

Chien, S.C.; Yang, C.W.; Tseng, Y.H.; Tsay, H.S.; Kuo, Y.H.; Wang, S.Y. Lonicera hypoglauca inhibits xanthine oxidase and reduces serum uric acid in mice (2009), Planta Med., 75, 302-306.
Organisms: Mus musculus
Natural substrates and products: xanthine + O2 + H2O -> urate + H2O2
Inhibitors (-): allopurinol; ioniceraflavone (i.e. 5,5'',7,7''-tetrahydroxy-2,2''-di(p-hydroxyphenyl)-2'',3''-dihydro[3,6'']bichromenyl-4,4''-dione, from ethanolic leaf extracts of Lonicera hypoglauca); ethanol leaf extracts of Lonicera hypoglauca, an endemic rattan growing in Taiwan, inhibits xanthine oxidase and reduces serum uric acid in mice, overview
IC50: IC50 of licewraflavone is 0.00085 mg/ml and for allopurinol is 0.00040 mg/ml
Function: malfunction (the enzyme is a key enzyme in th epathogenesis of hyperuricemia)
pH optimum: 7.5 (assay at)
Names used: XOD

Hu, L.; Hu, H.; Wu, W.; Chai, X.; Luo, J.; Wu, Q. Discovery of novel xanthone derivatives as xanthine oxidase inhibitors (2011), Bioorg. Med. Chem. Lett., 21, 4013-4015.
Organisms: Bos taurus
Inhibitors (-): 1,3,6,7-tetrahydroxy-9H-xanthen-9-one; 1-[(2,4-dichlorobenzyl)oxy]-3,6,7-trihydroxy-9H-xanthen-9-one; 1-[(2,6-dichlorobenzyl)oxy]-3,6,7-trihydroxy-9H-xanthen-9-one; 1-[(2-bromobenzyl)oxy]-3,6,7-trihydroxy-9H-xanthen-9-one; 1-[(2-chlorobenzyl)oxy]-3,6,7-trihydroxy-9H-xanthen-9-one; 1-[(2-fluorobenzyl)oxy]-3,6,7-trihydroxy-9H-xanthen-9-one; 1-[(3-bromobenzyl)oxy]-3,6,7-trihydroxy-9H-xanthen-9-one; 1-[(3-chlorobenzyl)oxy]-3,6,7-trihydroxy-9H-xanthen-9-one; 1-[(3-fluorobenzyl)oxy]-3,6,7-trihydroxy-9H-xanthen-9-one; 1-[(4-bromobenzyl)oxy]-3,6,7-trihydroxy-9H-xanthen-9-one; 1-[(4-chlorobenzyl)oxy]-3,6,7-trihydroxy-9H-xanthen-9-one; 1-[(4-fluorobenzyl)oxy]-3,6,7-trihydroxy-9H-xanthen-9-one; 2-[[(3,6,7-trihydroxy-9-oxo-9H-xanthen-1-yl)oxy]methyl]benzonitrile; 3,6,7-trihydroxy-1-[(2-methylbenzyl)oxy]-9H-xanthen-9-one; 3,6,7-trihydroxy-1-[(2-nitrobenzyl)oxy]-9H-xanthen-9-one; 3,6,7-trihydroxy-1-[(3-methylbenzyl)oxy]-9H-xanthen-9-one; 3,6,7-trihydroxy-1-[(3-nitrobenzyl)oxy]-9H-xanthen-9-one; 3,6,7-trihydroxy-1-[(4-methylbenzyl)oxy]-9H-xanthen-9-one; 3,6,7-trihydroxy-1-[(4-nitrobenzyl)oxy]-9H-xanthen-9-one; 3-[[(3,6,7-trihydroxy-9-oxo-9H-xanthen-1-yl)oxy]methyl]benzonitrile; 4-[[(3,6,7-trihydroxy-9-oxo-9H-xanthen-1-yl)oxy]methyl]benzonitrile; xanthone derivatives as xanthine oxidase inhibitors, synthesis of a series of xanthone derivatives, overview. No inhibition by 8d, 8e, 8f, 8h, 8j, 8k, 8m, 8n, 8o, 8p, 8q, 8s, and 8t
IC50: 0.00467 mM for 4-[[(3,6,7-trihydroxy-9-oxo-9H-xanthen-1-yl)oxy]methyl]benzonitrile (pH not specified in the publication, temperature not specified in the publication); 0.0047 mM for 1-[(4-chlorobenzyl)oxy]-3,6,7-trihydroxy-9H-xanthen-9-one (pH not specified in the publication, temperature not specified in the publication); 0.00573 mM for 3,6,7-trihydroxy-1-[(4-methylbenzyl)oxy]-9H-xanthen-9-one (pH not specified in the publication, temperature not specified in the publication); 0.00641 mM for 1-[(2-chlorobenzyl)oxy]-3,6,7-trihydroxy-9H-xanthen-9-one (pH not specified in the publication, temperature not specified in the publication); 0.00708 mM for 3,6,7-trihydroxy-1-[(2-methylbenzyl)oxy]-9H-xanthen-9-one (pH not specified in the publication, temperature not specified in the publication); 0.01356 mM for 3,6,7-trihydroxy-1-[(3-methylbenzyl)oxy]-9H-xanthen-9-one (pH not specified in the publication, temperature not specified in the publication); 0.02006 mM for 1-[(4-bromobenzyl)oxy]-3,6,7-trihydroxy-9H-xanthen-9-one (pH not specified in the publication, temperature not specified in the publication); 0.02173 mM for 1,3,6,7-tetrahydroxy-9H-xanthen-9-one (pH not specified in the publication, temperature not specified in the publication)
Function: metabolism (xanthine oxidase is the key enzyme that catalyzes the oxidation of hypoxanthine to xanthine and then to uric acid)
Localisation: extracellular
Source tissue: milk